Pathway figure: Schematic chart showing the molecular pathway for Mg2+‐regulated endothelial barrier function
Paper: Magnesium Regulates Endothelial Barrier Functions through TRPM7, MagT1, and S1P1. Donghui Zhu, et al. Adv Sci (Weinh). 2019 Sep 18;6(18):1901166. PMC6755513, F10
Possible Homo sapiens genes, matched automatically to the figure's text: TRPM7, TRPM6, MAGT1
Possible Mus musculus genes, matched automatically to the figure's text: Trpm7, Trpm6, Magt1

Caption: Schematic chart showing the molecular pathway for Mg2+‐regulated endothelial barrier function. Extracellular Mg ion enters cells through TRPM7 and MagT1 which may cross activate S1P1 which, in turn, activates Akt, ERK1/2, and Rac1. Intracellular Mg2+signaling may lead to the increased cAMP and PKA activity which is important for cell survival and growth. Activated Akt and ERK1/2 will also suppress inflammation and apoptosis. In addition, Mg2+ suppresses the production of ROS as a nature antioxidant. Akt, ERK1/2 and Rac1 signaling will eventually induce cytoskeletal reorganization, enhanced junction protein expression and polarized distribution, leading to tightened endothelial barrier.
